5-androstene-16-fluoro-17-one
Homo sapiens, Comparative Toxicogenomics Database, MeSH C106219

5-androstene-16-fluoro-17-one results in increased degradation of protein:
- CYP1A1 (PMID 12097275)

Interactions in context:
- 5-androstene-16-fluoro-17-one inhibits the reaction [9,10-Dimethyl-1,2-benzanthracene results in increased expression of CYP1A1 mRNA] (PMID 12097275)
- 5-androstene-16-fluoro-17-one inhibits the reaction [Tetrachlorodibenzodioxin results in increased expression of CYP1A1 mRNA] (PMID 12097275)
- 5-androstene-16-fluoro-17-one inhibits the reaction [9,10-Dimethyl-1,2-benzanthracene results in increased expression of CYP1B1 mRNA] (PMID 12097275)
- 5-androstene-16-fluoro-17-one inhibits the reaction [Tetrachlorodibenzodioxin results in increased expression of CYP1B1 mRNA] (PMID 12097275)
